Enzyme: Flt1
Organism: Mus musculus
Source: iPTMnet
Note: the organism is that of the substrates

Substrates (phosphorylation sites) (1):
- Flt1 (FMS-like tyrosine kinase 1): Y1169 (RLIMS-P); Y1213 (RLIMS-P); PMID 9299537
